Organism: Mus musculus

Receptors in cell-cell communication lists:
- Fpr2 (Formyl peptide receptor 2): listed by ConnectomeDB2025; inferred from the human pair; PMID 15494526
- Igf2r (Cation-independent mannose-6-phosphate receptor): listed by ConnectomeDB2025; inferred from the human pair; PMID 9566979
- Itga4 (Integrin alpha-4): listed by ConnectomeDB2025; inferred from the human pair; PMID 11053440
- Itga6 (Integrin alpha-6): listed by ConnectomeDB2025; inferred from the human pair; PMID 11053440
- Itga9 (Integrin alpha-9): listed by ConnectomeDB2025; inferred from the human pair; PMID 11053440
- Itgav (Integrin alpha-V): listed by ConnectomeDB2025; inferred from the human pair; PMID 11053440
- Itgb1 (Integrin beta-1): listed by ConnectomeDB2025; inferred from the human pair; PMID 11053440
- Itgb3 (Integrin beta-3): listed by ConnectomeDB2025; inferred from the human pair; PMID 11053440
- Lrp1 (Prolow-density lipoprotein receptor-related protein 1): listed by ConnectomeDB2025; inferred from the human pair; PMID 10896774
- Lrp1b (Low-density lipoprotein receptor-related protein 1B): listed by Baccin 2020; most lists have ligand and receptor the other way round; membrane ligand; curators' verdict: correct; PMID 21711236

Ligand: Plaur
Protein name: Urokinase plasminogen activator surface receptor